ECM–cell communication is dictated by focal-adhesion players
Significance of Talin in Cancer Progression and Metastasis. Andreas Desiniotis, et al. Int Rev Cell Mol Biol. ;289:117-147. PMC5458740, F1

ECM–cell communication is dictated by focal-adhesion players. Activation of integrins by talin induces multiple downstream signaling cascades via formation and functional activation of the focal-adhesion complex. The integrity of focal adhesions is constitutively maintained by active interaction between the focal-adhesion complex players (such as FAK, paxilin, and Src) downstream that regulate phosphorylation and activation of the PI3K/AKT survival pathway resulting in anoikis resistance, increased angiogenesis, and survival after cell detachment from the ECM. ERK1/2 and GSK-3β are concurrently activated conferring not only a survival advantage for the tumor cells but also promoting the migratory and invasive properties via induction of EMT.

Automatic matches of the figure's words to Homo sapiens gene names (unchecked): CTNNB1, GSK3B, SRC, MTOR
